Candidate Homo sapiens genes, from OCR of the figure and alias matching: SPRED1, JAK1, JAK2, JAK3, TYK2, XYLT2, SOS1, SOS2, SHC1, SHC2, SHC3, SHC4, GRB2, KRAS, HRAS, NRAS, MTG1, ZHX2, ARAF, BRAF, RAF1, MAP2K7, MAP2K1, MAP2K2, EPHB2, MAPK1, MAPK3

Caption: Schematic diagram of inhibition of Ras/Raf/ERK signalling pathway by SPRED1. (Created with Biorender.com)
Paper: MicroRNA Regulation in Infectious Diseases and Its Potential as a Biosensor in Future Aquaculture Industry: A Review. Aileen See SiouNing, et al. Molecules. 2023 Jun;28(11). PMC10254685, F3
Pathway figure: Inhibition of Ras/Raf/ERK signalling pathway by SPRED1
